Equation: uridine(54) in tRNA + (6R)-5,10-methylene-5,6,7,8-tetrahydrofolate + NADH + H(+) = 5-methyluridine(54) in tRNA + (6S)-5,6,7,8-tetrahydrofolate + NAD(+)
Left side:
- uridine(54) in tRNA: GENERIC:10193; reactive part UMP residue (CHEBI:65315, position 54)
- (6R)-5,10-methylene-5,6,7,8-tetrahydrofolate [(6R)-5,10-methylenetetrahydrofolate(2−)]: CHEBI:15636; formula C20H21N7O6, charge -2; SMILES Nc1nc2c(c(=O)[nH]1)N1CN(c3ccc(C(=O)N[C@@H](CCC(=O)[O-])C(=O)[O-])cc3)C[C@H]1CN2
- NADH [NADH(2−)]: CHEBI:57945; formula C21H27N7O14P2, charge -2; SMILES NC(=O)C1=CN([C@@H]2O[C@H](COP(=O)([O-])OP(=O)([O-])OC[C@H]3O[C@@H](n4cnc5c(N)ncnc54)[C@H](O)[C@@H]3O)[C@@H](O)[C@H]2O)C=CC1
- H(+) [hydron]: CHEBI:15378; formula H, charge 1; SMILES [H+]
Right side:
- 5-methyluridine(54) in tRNA: GENERIC:10167; reactive part 5-methyluridine 5'-phosphate residue (CHEBI:74447, position 54)
- (6S)-5,6,7,8-tetrahydrofolate [(6S)-5,6,7,8-tetrahydrofolate(2−)]: CHEBI:57453; formula C19H21N7O6, charge -2; SMILES Nc1nc2c(c(=O)[nH]1)N[C@@H](CNc1ccc(C(=O)N[C@@H](CCC(=O)[O-])C(=O)[O-])cc1)CN2
- NAD(+) [NAD(1−)]: CHEBI:57540; formula C21H26N7O14P2, charge -1; SMILES NC(=O)c1ccc[n+]([C@@H]2O[C@H](COP(=O)([O-])OP(=O)([O-])OC[C@H]3O[C@@H](n4cnc5c(N)ncnc54)[C@H](O)[C@@H]3O)[C@@H](O)[C@H]2O)c1
Reaction SMILES (left to right): *O[C@H]1[C@@H](O)[C@H](N2C=CC(=O)NC2=O)O[C@@H]1COP(*)(=O)[O-].[H][C@]12CNC3=C(C(=O)NC(N)=N3)N1CN(C1=CC=C(C(=O)N[C@@H](CCC(=O)[O-])C(=O)[O-])C=C1)C2.NC(=O)C1=CN([C@@H]2O[C@H](COP(=O)([O-])OP(=O)([O-])OC[C@H]3O[C@@H](N4C=NC5=C4N=CN=C5N)[C@H](O)[C@@H]3O)[C@@H](O)[C@H]2O)C=CC1.[H+]>>*O[C@H]1[C@@H](O)[C@H](N2C=C(C)C(=O)NC2=O)O[C@@H]1COP(*)(=O)[O-].NC1=NC2=C(N[C@@H](CNC3=CC=C(C(=O)N[C@@H](CCC(=O)[O-])C(=O)[O-])C=C3)CN2)C(=O)N1.NC(=O)C1=CC=C[N+]([C@@H]2O[C@H](COP(=O)([O-])OP(=O)([O-])OC[C@H]3O[C@@H](N4C=NC5=C4N=CN=C5N)[C@H](O)[C@@H]3O)[C@@H](O)[C@H]2O)=C1
Status: approved, chemically balanced.

Enzymes curated in Swiss-Prot (256 proteins, 253 organisms):
- Bacillus subtilis (strain 168): trmFO (P39815; experimental; PMID:16027442, PMID:17673080)
- Acaryochloris marina (strain MBIC 11017): trmFO (B0C6V8; by sequence model)
- Acetivibrio thermocellus (strain ATCC 27405 / DSM 1237 / JCM 9322 / NBRC 103400 / NCIMB 10682 / NRRL B-4536 / VPI 7372) (Clostridium thermocellum): trmFO (A3DCM0; by sequence model)
- Acholeplasma laidlawii (strain PG-8A): trmFO (A9NHD0; by sequence model)
- Agrobacterium fabrum (strain C58 / ATCC 33970) (Agrobacterium tumefaciens (strain C58)): trmFO (Q8UET6; by sequence model)
- Anaeromyxobacter dehalogenans (strain 2CP-C): trmFO (Q2ILE0; by sequence model)
- Anaeromyxobacter dehalogenans (strain ATCC BAA-258 / DSM 21875 / 2CP-1): trmFO (B8JES4; by sequence model)
- Anaeromyxobacter sp. (strain Fw109-5): trmFO (A7HDU6; by sequence model)
- Anaeromyxobacter sp. (strain K): trmFO (B4UII2; by sequence model)
- Anoxybacillus flavithermus (strain DSM 21510 / WK1): trmFO (B7GGC8; by sequence model)
- Aquifex aeolicus (strain VF5): trmFO (O66913; by sequence model)
- Azorhizobium caulinodans (strain ATCC 43989 / DSM 5975 / JCM 20966 / LMG 6465 / NBRC 14845 / NCIMB 13405 / ORS 571): trmFO (A8ID68; by sequence model)
- Bacillus anthracis: trmFO (Q81WK3; by sequence model)
- Bacillus anthracis (strain A0248): trmFO (C3P5N4; by sequence model)
- Bacillus anthracis (strain CDC 684 / NRRL 3495): trmFO (C3L795; by sequence model)
- Bacillus cereus (strain 03BB102): trmFO (C1EP56; by sequence model)
- Bacillus cereus (strain AH187): trmFO (B7HLG5; by sequence model)
- Bacillus cereus (strain AH820): trmFO (B7JJB0; by sequence model)
- Bacillus cereus (strain ATCC 10987 / NRS 248): trmFO (Q732N8; by sequence model)
- Bacillus cereus (strain ATCC 14579 / DSM 31 / CCUG 7414 / JCM 2152 / NBRC 15305 / NCIMB 9373 / NCTC 2599 / NRRL B-3711): trmFO (Q819X4; by sequence model)
- Bacillus cereus (strain B4264): trmFO (B7HDV5; by sequence model)
- Bacillus cereus (strain G9842): trmFO (B7IUJ1; by sequence model)
- Bacillus cereus (strain Q1): trmFO (B9IVC1; by sequence model)
- Bacillus cereus (strain ZK / E33L): trmFO (Q636J4; by sequence model)
- Bacillus cytotoxicus (strain DSM 22905 / CIP 110041 / 391-98 / NVH 391-98): trmFO (A7GRG2; by sequence model)
- Bacillus licheniformis (strain ATCC 14580 / DSM 13 / JCM 2505 / CCUG 7422 / NBRC 12200 / NCIMB 9375 / NCTC 10341 / NRRL NRS-1264 / Gibson 46): trmFO (Q65JN6; by sequence model)
- Bacillus mycoides (strain KBAB4) (Bacillus weihenstephanensis): trmFO (A9VT70; by sequence model)
- Bacillus pumilus (strain SAFR-032): trmFO (A8FD77; by sequence model)
- Bacillus thuringiensis (strain Al Hakam): trmFO (A0RHK5; by sequence model)
- Bacillus thuringiensis subsp. konkukian (strain 97-27): trmFO (Q6HEY3; by sequence model)
- Bacillus velezensis (strain DSM 23117 / BGSC 10A6 / LMG 26770 / FZB42) (Bacillus amyloliquefaciens subsp. plantarum): trmFO (A7Z4N3; by sequence model)
- Bartonella bacilliformis (strain ATCC 35685 / KC583 / Herrer 020/F12,63): trmFO (A1USB2; by sequence model)
- Bartonella henselae (strain ATCC 49882 / DSM 28221 / CCUG 30454 / Houston 1) (Rochalimaea henselae): trmFO (Q6G3Y9; by sequence model)
- Bartonella tribocorum (strain DSM 28219 / CCUG 45778 / CIP 105476 / IBS 506): trmFO (A9ISB8; by sequence model)
- Bdellovibrio bacteriovorus (strain ATCC 15356 / DSM 50701 / NCIMB 9529 / HD100): trmFO (Q6MHW5; by sequence model)
- Beijerinckia indica subsp. indica (strain ATCC 9039 / DSM 1715 / NCIMB 8712): trmFO (B2IGU6; by sequence model)
- Bradyrhizobium diazoefficiens (strain JCM 10833 / BCRC 13528 / IAM 13628 / NBRC 14792 / USDA 110): trmFO (Q89L21; by sequence model)
- Bradyrhizobium sp. (strain BTAi1 / ATCC BAA-1182): trmFO (A5EJU4; by sequence model)
- Bradyrhizobium sp. (strain ORS 278): trmFO (A4YV54; by sequence model)
- Brevibacillus brevis (strain 47 / JCM 6285 / NBRC 100599): trmFO (C0ZFA9; by sequence model)
- Brucella abortus (strain 2308): trmFO (Q2YNL7; by sequence model)
- Brucella abortus biovar 1 (strain 9-941): trmFO (Q57DL3; by sequence model)
- Brucella anthropi (strain ATCC 49188 / DSM 6882 / CCUG 24695 / JCM 21032 / LMG 3331 / NBRC 15819 / NCTC 12168 / Alc 37) (Ochrobactrum anthropi): trmFO (A6X1E3; by sequence model)
- Brucella canis (strain ATCC 23365 / NCTC 10854 / RM-666): trmFO (A9MAR7; by sequence model)
- Brucella melitensis biotype 1 (strain ATCC 23456 / CCUG 17765 / NCTC 10094 / 16M): trmFO (P64232; by sequence model)
- Brucella ovis (strain ATCC 25840 / 63/290 / NCTC 10512): trmFO (A5VQ76; by sequence model)
- Brucella suis (strain ATCC 23445 / NCTC 10510): trmFO (B0CLM0; by sequence model)
- Brucella suis biovar 1 (strain 1330): trmFO (P64233; by sequence model)
- Caldicellulosiruptor bescii (strain ATCC BAA-1888 / DSM 6725 / KCTC 15123 / Z-1320) (Anaerocellum thermophilum): trmFO (B9MM32; by sequence model)
- Caldicellulosiruptor saccharolyticus (strain ATCC 43494 / DSM 8903 / Tp8T 6331): trmFO (A4XIW8; by sequence model)
- Carboxydothermus hydrogenoformans (strain ATCC BAA-161 / DSM 6008 / Z-2901): trmFO (Q3AB71; by sequence model)
- Caulobacter sp. (strain K31): trmFO (B0T866; by sequence model)
- Caulobacter vibrioides (strain ATCC 19089 / CIP 103742 / CB 15) (Caulobacter crescentus): trmFO (Q9A566; by sequence model)
- Cereibacter sphaeroides (strain ATCC 17023 / DSM 158 / JCM 6121 / CCUG 31486 / LMG 2827 / NBRC 12203 / NCIMB 8253 / ATH 2.4.1.) (Rhodobacter sphaeroides): trmFO (Q3J349; by sequence model)
- Cereibacter sphaeroides (strain ATCC 17025 / ATH 2.4.3) (Rhodobacter sphaeroides): trmFO (A4WRQ2; by sequence model)
- Cereibacter sphaeroides (strain ATCC 17029 / ATH 2.4.9) (Rhodobacter sphaeroides): trmFO (A3PJ80; by sequence model)
- Cereibacter sphaeroides (strain KD131 / KCTC 12085) (Rhodobacter sphaeroides): trmFO (B9KRK8; by sequence model)
- Chelativorans sp. (strain BNC1): trmFO (Q11HD9; by sequence model)
- Citrifermentans bemidjiense (strain ATCC BAA-1014 / DSM 16622 / JCM 12645 / Bem) (Geobacter bemidjiensis): trmFO (B5EHR5; by sequence model)
- Coprothermobacter proteolyticus (strain ATCC 35245 / DSM 5265 / OCM 4 / BT): trmFO (B5Y8G1; by sequence model)
- Crocosphaera subtropica (strain ATCC 51142 / BH68) (Cyanothece sp. (strain ATCC 51142)): trmFO (B1WR77; by sequence model)
- Deinococcus geothermalis (strain DSM 11300 / CIP 105573 / AG-3a): trmFO (Q1J148; by sequence model)
- Deinococcus radiodurans (strain ATCC 13939 / DSM 20539 / JCM 16871 / CCUG 27074 / LMG 4051 / NBRC 15346 / NCIMB 9279 / VKM B-1422 / R1): trmFO (Q9RXU7; by sequence model)
- Desulfitobacterium hafniense (strain Y51): trmFO (Q24UF0; by sequence model)
- Desulforamulus reducens (strain ATCC BAA-1160 / DSM 100696 / MI-1) (Desulfotomaculum reducens): trmFO (A4J5Z8; by sequence model)
- Desulforudis audaxviator (strain MP104C): trmFO (B1I258; by sequence model)
- Desulfotalea psychrophila (strain LSv54 / DSM 12343): trmFO (Q6ALS7; by sequence model)
- Dictyoglomus thermophilum (strain ATCC 35947 / DSM 3960 / H-6-12): trmFO (B5YFC6; by sequence model)
- Dictyoglomus turgidum (strain DSM 6724 / Z-1310): trmFO (B8E2F5; by sequence model)
- Dinoroseobacter shibae (strain DSM 16493 / NCIMB 14021 / DFL 12): trmFO (A8LK18; by sequence model)
- Enterococcus faecalis (strain ATCC 700802 / V583): trmFO (Q834K1; by sequence model)
- Erythrobacter litoralis (strain HTCC2594): trmFO (Q2NAC8; by sequence model)
- Exiguobacterium artemiae (strain DSM 17290 / CCUG 55495 / CIP 109462 / JCM 13490 / 255-15) (Exiguobacterium sibiricum): trmFO (B1YIB2; by sequence model)
- Exiguobacterium sp. (strain ATCC BAA-1283 / AT1b): trmFO (C4L614; by sequence model)
- Fervidobacterium nodosum (strain ATCC 35602 / DSM 5306 / Rt17-B1): trmFO (A7HL16; by sequence model)
- Fusobacterium nucleatum subsp. nucleatum (strain ATCC 25586 / DSM 15643 / BCRC 10681 / CIP 101130 / JCM 8532 / KCTC 2640 / LMG 13131 / VPI 4355): trmFO (Q8REM9; by sequence model)
- Geobacter metallireducens (strain ATCC 53774 / DSM 7210 / GS-15): trmFO (Q39X89; by sequence model)
- Geobacter sp. (strain M21): trmFO (C6E557; by sequence model)
- Geobacter sulfurreducens (strain ATCC 51573 / DSM 12127 / PCA): trmFO (Q74A44; by sequence model)
- Geotalea daltonii (strain DSM 22248 / JCM 15807 / FRC-32) (Geobacter daltonii): trmFO (B9M5T8; by sequence model)
- Geotalea uraniireducens (strain Rf4) (Geobacter uraniireducens): trmFO (A5G7S3; by sequence model)
- Gloeobacter violaceus (strain ATCC 29082 / PCC 7421): trmFO (Q7NFC3; by sequence model)
- Halalkalibacterium halodurans (strain ATCC BAA-125 / DSM 18197 / FERM 7344 / JCM 9153 / C-125) (Bacillus halodurans): trmFO (Q9KA24; by sequence model)
- Heliobacterium modesticaldum (strain ATCC 51547 / Ice1): trmFO (B0TH93; by sequence model)
- Hydrogenobaculum sp. (strain Y04AAS1): trmFO (B4U7L4; by sequence model)
- Hyphomonas neptunium (strain ATCC 15444): trmFO (Q0BYJ6; by sequence model)
- Jannaschia sp. (strain CCS1): trmFO (Q28PE7; by sequence model)
- Koribacter versatilis (strain Ellin345): trmFO (Q1IHM1; by sequence model)
- Lacticaseibacillus paracasei (strain ATCC 334 / BCRC 17002 / CCUG 31169 / CIP 107868 / KCTC 3260 / NRRL B-441) (Lactobacillus paracasei): trmFO (Q039E2; by sequence model)
- Lactiplantibacillus plantarum (strain ATCC BAA-793 / NCIMB 8826 / WCFS1) (Lactobacillus plantarum): trmFO (Q88W23; by sequence model)
- Lactobacillus acidophilus (strain ATCC 700396 / NCK56 / N2 / NCFM): trmFO (Q5FKE1; by sequence model)
- Lactobacillus delbrueckii subsp. bulgaricus (strain ATCC 11842 / DSM 20081 / BCRC 10696 / JCM 1002 / NBRC 13953 / NCIMB 11778 / NCTC 12712 / WDCM 00102 / Lb 14): trmFO (Q1G9V1; by sequence model)
- Lactobacillus delbrueckii subsp. bulgaricus (strain ATCC BAA-365 / Lb-18): trmFO (Q04A02; by sequence model)
- Lactobacillus gasseri (strain ATCC 33323 / DSM 20243 / BCRC 14619 / CIP 102991 / JCM 1131 / KCTC 3163 / NCIMB 11718 / NCTC 13722 / AM63): trmFO (Q043R6; by sequence model)
- Lactobacillus helveticus (strain DPC 4571): trmFO (A8YV48; by sequence model)
- Lactobacillus johnsonii (strain CNCM I-12250 / La1 / NCC 533): trmFO (Q74JJ8; by sequence model)
- Lactococcus lactis subsp. cremoris (strain MG1363): trmFO (A2RKQ0; by sequence model)
- Lactococcus lactis subsp. cremoris (strain SK11): trmFO (Q02YZ3; by sequence model)
- Lactococcus lactis subsp. lactis (strain IL1403) (Streptococcus lactis): trmFO (Q9CG79; by sequence model)
- Latilactobacillus sakei subsp. sakei (strain 23K) (Lactobacillus sakei subsp. sakei): trmFO (Q38WZ1; by sequence model)
- Lawsonia intracellularis (strain PHE/MN1-00): trmFO (Q1MQ25; by sequence model)
- Ligilactobacillus salivarius (strain UCC118) (Lactobacillus salivarius): trmFO (Q1WU04; by sequence model)
- Listeria innocua serovar 6a (strain ATCC BAA-680 / CLIP 11262): trmFO (Q92C76; by sequence model)
- Listeria monocytogenes serotype 4b (strain F2365): trmFO (Q720E5; by sequence model)
- Listeria monocytogenes serovar 1/2a (strain ATCC BAA-679 / EGD-e): trmFO (Q8Y7K1; by sequence model)
- Listeria welshimeri serovar 6b (strain ATCC 35897 / DSM 20650 / CCUG 15529 / CIP 8149 / NCTC 11857 / SLCC 5334 / V8): trmFO (A0AI79; by sequence model)
- Lysinibacillus sphaericus (strain C3-41): trmFO (B1HQJ3; by sequence model)
- Magnetococcus marinus (strain ATCC BAA-1437 / JCM 17883 / MC-1): trmFO (A0LDC6; by sequence model)
- Maricaulis maris (strain MCS10) (Caulobacter maris): trmFO (Q0ANF3; by sequence model)
- Mesoplasma florum (strain ATCC 33453 / NBRC 100688 / NCTC 11704 / L1) (Acholeplasma florum): trmFO2 (Q6F0T3; by sequence model); trmFO1 (Q6F1M4; by sequence model)
- Mesorhizobium japonicum (strain LMG 29417 / CECT 9101 / MAFF 303099) (Mesorhizobium loti (strain MAFF 303099)): trmFO (Q98LE1; by sequence model)
- Methylobacterium radiotolerans (strain ATCC 27329 / DSM 1819 / JCM 2831 / NBRC 15690 / NCIMB 10815 / 0-1): trmFO (B1M5H7; by sequence model)
- Methylobacterium sp. (strain 4-46): trmFO (B0UI96; by sequence model)
- Methylorubrum extorquens (strain PA1) (Methylobacterium extorquens): trmFO (A9VXT4; by sequence model)
- Methylorubrum populi (strain ATCC BAA-705 / NCIMB 13946 / BJ001) (Methylobacterium populi): trmFO (B1ZES7; by sequence model)
- Microcystis aeruginosa (strain NIES-843 / IAM M-2473): trmFO (B0JFX8; by sequence model)
- Moorella thermoacetica (strain ATCC 39073 / JCM 9320): trmFO (Q2RJP8; by sequence model)
- Mycoplasma capricolum subsp. capricolum (strain California kid / ATCC 27343 / NCTC 10154): trmFO2 (Q2SRN2; by sequence model); trmFO1 (Q2SS13; by sequence model)
- Mycoplasma mycoides subsp. mycoides SC (strain CCUG 32753 / NCTC 10114 / PG1): trmFO2 (Q6MTB4; by sequence model); trmFO1 (Q6MTM6; by sequence model)
- Mycoplasmopsis agalactiae (strain NCTC 10123 / CIP 59.7 / PG2) (Mycoplasma agalactiae): trmFO (A5IXT6; by sequence model)
- Myxococcus xanthus (strain DK1622): trmFO (Q9S449; by sequence model)
- Natranaerobius thermophilus (strain ATCC BAA-1301 / DSM 18059 / JW/NM-WN-LF): trmFO (B2A334; by sequence model)
- Nitratidesulfovibrio vulgaris (strain ATCC 29579 / DSM 644 / CCUG 34227 / NCIMB 8303 / VKM B-1760 / Hildenborough) (Desulfovibrio vulgaris): trmFO (Q729K0; by sequence model)
- Nitratidesulfovibrio vulgaris (strain DP4) (Desulfovibrio vulgaris): trmFO (A1VBW6; by sequence model)
- Nitrobacter hamburgensis (strain DSM 10229 / NCIMB 13809 / X14): trmFO (Q1QMC9; by sequence model)
- Nitrobacter winogradskyi (strain ATCC 25391 / DSM 10237 / CIP 104748 / NCIMB 11846 / Nb-255): trmFO (Q3SRR6; by sequence model)
- Nostoc sp. (strain PCC 7120 / SAG 25.82 / UTEX 2576): trmFO (Q8YNJ4; by sequence model)
- Novosphingobium aromaticivorans (strain ATCC 700278 / DSM 12444 / CCUG 56034 / CIP 105152 / NBRC 16084 / F199): trmFO (Q2G718; by sequence model)
- Oleidesulfovibrio alaskensis (strain ATCC BAA-1058 / DSM 17464 / G20) (Desulfovibrio alaskensis): trmFO (Q312C5; by sequence model)
- Paracoccus denitrificans (strain Pd 1222): trmFO (A1B9F0; by sequence model)
- Paramagnetospirillum magneticum (strain ATCC 700264 / AMB-1) (Magnetospirillum magneticum): trmFO (Q2W4D9; by sequence model)
- Parasynechococcus marenigrum (strain WH8102): trmFO (Q7U7T2; by sequence model)
- Parvibaculum lavamentivorans (strain DS-1 / DSM 13023 / NCIMB 13966): trmFO (A7HXL5; by sequence model)
- Pelobacter propionicus (strain DSM 2379 / NBRC 103807 / OttBd1): trmFO (A1ALD8; by sequence model)
- Pelotomaculum thermopropionicum (strain DSM 13744 / JCM 10971 / SI): trmFO (A5D2W5; by sequence model)
- Persephonella marina (strain DSM 14350 / EX-H1): trmFO (C0QTE2; by sequence model)
- Phenylobacterium zucineum (strain HLK1): trmFO (B4RDH0; by sequence model)
- Picosynechococcus sp. (strain ATCC 27264 / PCC 7002 / PR-6) (Agmenellum quadruplicatum): trmFO (B1XK17; by sequence model)
- Prochlorococcus marinus (strain AS9601): trmFO (A2BRU5; by sequence model)
- Prochlorococcus marinus (strain MIT 9211): trmFO (A9BEK6; by sequence model)
- Prochlorococcus marinus (strain MIT 9215): trmFO (A8G5I6; by sequence model)
- Prochlorococcus marinus (strain MIT 9301): trmFO (A3PDM1; by sequence model)
- Prochlorococcus marinus (strain MIT 9303): trmFO (A2C8E1; by sequence model)
- Prochlorococcus marinus (strain MIT 9312): trmFO (Q31AA9; by sequence model)
- Prochlorococcus marinus (strain MIT 9313): trmFO (Q7TUW5; by sequence model)
- Prochlorococcus marinus (strain MIT 9515): trmFO (A2BXA3; by sequence model)
- Prochlorococcus marinus (strain NATL1A): trmFO (A2C3G4; by sequence model)
- Prochlorococcus marinus (strain NATL2A): trmFO (Q46K52; by sequence model)
- Prochlorococcus marinus (strain SARG / CCMP1375 / SS120): trmFO (Q7VD04; by sequence model)
- Prochlorococcus marinus subsp. pastoris (strain CCMP1986 / NIES-2087 / MED4): trmFO (Q7TU75; by sequence model)
- Pseudothermotoga lettingae (strain ATCC BAA-301 / DSM 14385 / NBRC 107922 / TMO) (Thermotoga lettingae): trmFO (A8F516; by sequence model)
- Rhizobium etli (strain ATCC 51251 / DSM 11541 / JCM 21823 / NBRC 15573 / CFN 42): trmFO (Q2K957; by sequence model)
- Rhizobium johnstonii (strain DSM 114642 / LMG 32736 / 3841) (Rhizobium leguminosarum bv. viciae): trmFO (Q1MHL2; by sequence model)
- Rhizobium meliloti (strain 1021) (Ensifer meliloti) (Sinorhizobium meliloti): trmFO (Q92Q15; by sequence model)
- Rhizorhabdus wittichii (strain DSM 6014 / CCUG 31198 / JCM 15750 / NBRC 105917 / EY 4224 / RW1) (Sphingomonas wittichii): trmFO (A5V4M8; by sequence model)
- Rhodobacter capsulatus (strain ATCC BAA-309 / NBRC 16581 / SB1003): trmFO (O68141; by sequence model)
- Rhodopseudomonas palustris (strain ATCC BAA-98 / CGA009): trmFO (Q6N5Z1; by sequence model)
- Rhodopseudomonas palustris (strain BisA53): trmFO (Q07MJ4; by sequence model)
- Rhodopseudomonas palustris (strain BisB18): trmFO (Q213W6; by sequence model)
- Rhodopseudomonas palustris (strain BisB5): trmFO (Q136I8; by sequence model)
- Rhodopseudomonas palustris (strain HaA2): trmFO (Q2IWI0; by sequence model)
- Rhodospirillum rubrum (strain ATCC 11170 / ATH 1.1.1 / DSM 467 / LMG 4362 / NCIMB 8255 / S1): trmFO (Q2RTI8; by sequence model)
- Roseobacter denitrificans (strain ATCC 33942 / OCh 114) (Erythrobacter sp. (strain OCh 114)) (Roseobacter denitrificans): trmFO (Q166D3; by sequence model)
- Rubrobacter xylanophilus (strain DSM 9941 / JCM 11954 / NBRC 16129 / PRD-1): trmFO (Q1ATM0; by sequence model)
- Ruegeria pomeroyi (strain ATCC 700808 / DSM 15171 / DSS-3) (Silicibacter pomeroyi): trmFO (Q5LST0; by sequence model)
- Ruegeria sp. (strain TM1040) (Silicibacter sp.): trmFO (Q1GGU2; by sequence model)
- Shouchella clausii (strain KSM-K16) (Alkalihalobacillus clausii): trmFO (Q5WFP8; by sequence model)
- Sinorhizobium medicae (strain WSM419) (Ensifer medicae): trmFO (A6U8P9; by sequence model)
- Solibacter usitatus (strain Ellin6076): trmFO (Q02C58; by sequence model)
- Sorangium cellulosum (strain So ce56) (Polyangium cellulosum (strain So ce56)): trmFO (A9FRC1; by sequence model)
- Sphingopyxis alaskensis (strain DSM 13593 / LMG 18877 / RB2256) (Sphingomonas alaskensis): trmFO (Q1GTZ7; by sequence model)
- Staphylococcus aureus (strain COL): trmFO (Q5HGI1; by sequence model)
- Staphylococcus aureus (strain JH1): trmFO (A6U169; by sequence model)
- Staphylococcus aureus (strain JH9): trmFO (A5ISD5; by sequence model)
- Staphylococcus aureus (strain MRSA252): trmFO (Q6GHI4; by sequence model)
- Staphylococcus aureus (strain MSSA476): trmFO (Q6G9W2; by sequence model)
- Staphylococcus aureus (strain MW2): trmFO (P64236; by sequence model)
- Staphylococcus aureus (strain Mu3 / ATCC 700698): trmFO (A7X1M6; by sequence model)
- Staphylococcus aureus (strain Mu50 / ATCC 700699): trmFO (P64234; by sequence model)
- Staphylococcus aureus (strain N315): trmFO (P64235; by sequence model)
- Staphylococcus aureus (strain NCTC 8325 / PS 47): trmFO (Q2FZ31; by sequence model)
- Staphylococcus aureus (strain Newman): trmFO (A6QGF1; by sequence model)
- Staphylococcus aureus (strain USA300 / TCH1516): trmFO (A8Z3T1; by sequence model)
- Staphylococcus aureus (strain USA300): trmFO (Q2FHI7; by sequence model)
- Staphylococcus aureus (strain bovine RF122 / ET3-1): trmFO (Q2YXL7; by sequence model)
- Staphylococcus carnosus (strain TM300): trmFO (B9DPG3; by sequence model)
- Staphylococcus epidermidis (strain ATCC 12228 / FDA PCI 1200): trmFO (Q8CPH2; by sequence model)
- Staphylococcus epidermidis (strain ATCC 35984 / DSM 28319 / BCRC 17069 / CCUG 31568 / BM 3577 / RP62A): trmFO (Q5HPU1; by sequence model)
- Staphylococcus haemolyticus (strain JCSC1435): trmFO (Q4L5V3; by sequence model)
- Staphylococcus saprophyticus subsp. saprophyticus (strain ATCC 15305 / DSM 20229 / NCIMB 8711 / NCTC 7292 / S-41): trmFO (Q49X36; by sequence model)
- Streptococcus agalactiae serotype III (strain NEM316): trmFO (Q8E5M6; by sequence model)
- Streptococcus agalactiae serotype Ia (strain ATCC 27591 / A909 / CDC SS700): trmFO (Q3K1B8; by sequence model)
- Streptococcus agalactiae serotype V (strain ATCC BAA-611 / 2603 V/R): trmFO (Q8DZX5; by sequence model)
- Streptococcus equi subsp. equi (strain 4047): trmFO (C0M6C7; by sequence model)
- Streptococcus equi subsp. zooepidemicus (strain H70): trmFO (C0MFF9; by sequence model)
- Streptococcus gordonii (strain Challis / ATCC 35105 / BCRC 15272 / CH1 / DL1 / V288): trmFO (A8AXH0; by sequence model)
- Streptococcus mutans serotype c (strain ATCC 700610 / UA159): trmFO (P05428; by sequence model)
- Streptococcus pneumoniae (strain 70585): trmFO (C1C6S2; by sequence model)
- Streptococcus pneumoniae (strain ATCC 700669 / Spain 23F-1): trmFO (B8ZP43; by sequence model)
- Streptococcus pneumoniae (strain ATCC BAA-255 / R6): trmFO (Q8DQ51; by sequence model)
- Streptococcus pneumoniae (strain CGSP14): trmFO (B2IP98; by sequence model)
- Streptococcus pneumoniae (strain Hungary19A-6): trmFO (B1IBA6; by sequence model)
- Streptococcus pneumoniae (strain JJA): trmFO (C1CDT9; by sequence model)
- Streptococcus pneumoniae (strain P1031): trmFO (C1CK27; by sequence model)
- Streptococcus pneumoniae (strain Taiwan19F-14): trmFO (C1CRV5; by sequence model)
- Streptococcus pneumoniae serotype 19F (strain G54): trmFO (B5E446; by sequence model)
- Streptococcus pneumoniae serotype 2 (strain D39 / NCTC 7466): trmFO (Q04KY2; by sequence model)
- Streptococcus pneumoniae serotype 4 (strain ATCC BAA-334 / TIGR4): trmFO (Q97R84; by sequence model)
- Streptococcus pyogenes serotype M1: trmFO (Q99ZL9; by sequence model)
- Streptococcus pyogenes serotype M12 (strain MGAS2096): trmFO (Q1JBP0; by sequence model)
- Streptococcus pyogenes serotype M12 (strain MGAS9429): trmFO (Q1JLM2; by sequence model)
- Streptococcus pyogenes serotype M18 (strain MGAS8232): trmFO (Q8P106; by sequence model)
- Streptococcus pyogenes serotype M2 (strain MGAS10270): trmFO (Q1JGS2; by sequence model)
- Streptococcus pyogenes serotype M28 (strain MGAS6180): trmFO (Q48TI1; by sequence model)
- Streptococcus pyogenes serotype M3 (strain ATCC BAA-595 / MGAS315): trmFO (P0DB36; by sequence model)
- Streptococcus pyogenes serotype M3 (strain SSI-1): trmFO (P0DB37; by sequence model)
- Streptococcus pyogenes serotype M4 (strain MGAS10750): trmFO (Q1J6J1; by sequence model)
- Streptococcus pyogenes serotype M5 (strain Manfredo): trmFO (A2REF7; by sequence model)
- Streptococcus pyogenes serotype M6 (strain ATCC BAA-946 / MGAS10394): trmFO (Q5XC46; by sequence model)
- Streptococcus sanguinis (strain SK36): trmFO (A3CN32; by sequence model)
- Streptococcus suis (strain 05ZYH33): trmFO (A4VUS8; by sequence model)
- Streptococcus suis (strain 98HAH33): trmFO (A4W125; by sequence model)
- Streptococcus thermophilus (strain ATCC BAA-250 / LMG 18311): trmFO (Q5M4M7; by sequence model)
- Streptococcus thermophilus (strain ATCC BAA-491 / LMD-9): trmFO (Q03KX0; by sequence model)
- Streptococcus thermophilus (strain CNRZ 1066): trmFO (Q5M014; by sequence model)
- Streptococcus uberis (strain ATCC BAA-854 / 0140J): trmFO (B9DS62; by sequence model)
- Sulfurihydrogenibium sp. (strain YO3AOP1): trmFO (B2V9U2; by sequence model)
- Symbiobacterium thermophilum (strain DSM 24528 / JCM 14929 / IAM 14863 / T): trmFO (Q67PC6; by sequence model)
- Synechococcus elongatus (strain ATCC 33912 / PCC 7942 / FACHB-805) (Anacystis nidulans R2): trmFO (Q31NM4; by sequence model)
- Synechococcus sp. (strain ATCC 27144 / PCC 6301 / SAUG 1402/1) (Anacystis nidulans): trmFO (Q5N5J0; by sequence model)
- Synechococcus sp. (strain CC9311): trmFO (Q0IB24; by sequence model)
- Synechococcus sp. (strain CC9605): trmFO (Q3AIZ7; by sequence model)
- Synechococcus sp. (strain CC9902): trmFO (Q3AX63; by sequence model)
- Synechococcus sp. (strain JA-2-3B'a(2-13)) (Cyanobacteria bacterium Yellowstone B-Prime): trmFO (Q2JQ64; by sequence model)
- Synechococcus sp. (strain JA-3-3Ab) (Cyanobacteria bacterium Yellowstone A-Prime): trmFO (Q2JRF7; by sequence model)
- Synechococcus sp. (strain RCC307): trmFO (A5GU85; by sequence model)
- Synechococcus sp. (strain WH7803): trmFO (A5GLJ3; by sequence model)
- Synechocystis sp. (strain ATCC 27184 / PCC 6803 / Kazusa): trmFO (Q55692; by sequence model)
- Syntrophomonas wolfei subsp. wolfei (strain DSM 2245B / Goettingen): trmFO (Q0AYP4; by sequence model)
- Syntrophotalea carbinolica (strain DSM 2380 / NBRC 103641 / GraBd1) (Pelobacter carbinolicus): trmFO (Q3A7H9; by sequence model)
- Syntrophus aciditrophicus (strain SB): trmFO (Q2LT41; by sequence model)
- Thermosipho africanus (strain TCF52B): trmFO (B7IFU6; by sequence model)
- Thermosipho melanesiensis (strain DSM 12029 / CIP 104789 / BI429): trmFO (A6LJK8; by sequence model)
- Thermosynechococcus vestitus (strain NIES-2133 / IAM M-273 / BP-1): trmFO (P59109; by sequence model)
- Thermotoga maritima (strain ATCC 43589 / DSM 3109 / JCM 10099 / NBRC 100826 / MSB8): trmFO (Q9WZJ3; by sequence model)
- Thermotoga neapolitana (strain ATCC 49049 / DSM 4359 / NBRC 107923 / NS-E): trmFO (B9KAP3; by sequence model)
- Thermotoga petrophila (strain ATCC BAA-488 / DSM 13995 / JCM 10881 / RKU-1): trmFO (A5IJ51; by sequence model)
- Thermotoga sp. (strain RQ2): trmFO (B1L7X2; by sequence model)
- Thermus thermophilus (strain ATCC 27634 / DSM 579 / HB8): trmFO (Q5SID2; by sequence model)
- Thermus thermophilus (strain ATCC BAA-163 / DSM 7039 / HB27): trmFO (Q72IQ5; by sequence model)
- Trichormus variabilis (strain ATCC 29413 / PCC 7937) (Anabaena variabilis): trmFO (Q3MA89; by sequence model)
- Xanthobacter versatilis: trmFO (A7INE1; by sequence model)
- Zymomonas mobilis subsp. mobilis (strain ATCC 31821 / ZM4 / CP4): trmFO (Q5NPP5; by sequence model)

Literature: PMID:23095745, PMID:19416846, PMID:6768721, PMID:9417931

Enzyme classification: EC 2.1.1.74, methylenetetrahydrofolate--tRNA-(uracil(54)-C(5))-methyltransferase [NAD(P)H-oxidizing]
Gene Ontology function: GO:0047151 tRNA (uracil(54)-C5)-methyltransferase activity, 5,10-methylenetetrahydrofolate-dependent
Cross-references: MetaCyc 2.1.1.74-RXN; KEGG R03704
Rhea entry RHEA:16873.
